# 30S ribosomal protein S17 (rpsQ, PA4254)

Organism: Pseudomonas aeruginosa PAO1
Location: Cytoplasmic
General function: cellular protein metabolic process, translation
Specific function: structural constituent of ribosome

## Gene Ontology
Component: ribosome; intracellular
Function: structural constituent of ribosome
Process: cellular protein metabolic process; translation